# Cdh2
Organism: Mus musculus
Protein name: Cadherin-2

Receptors in cell-cell communication lists:
Cdh2 (Cadherin-2): listed by Baccin 2020, CellChatDB v2, ConnectomeDB2025, NicheNet v1; CDH signalling; cell-cell contact; KEGG: mmu04514; inferred from the human pair; membrane ligand; curators' verdict: correct; PMID 12095980
Cdh4 (Cadherin-4): listed by ConnectomeDB2025, NicheNet v1; predicted; PMID 10662782
Astn1 (Astrotactin-1): listed by ConnectomeDB2025; PMID 30262652
Boc (Brother of CDO): listed by NicheNet v1; predicted
Cdh11 (Cadherin-11): listed by NicheNet v1; predicted
Cdon (Cell adhesion molecule-related/down-regulated by oncogenes): listed by NicheNet v1; predicted
Ddr1 (Epithelial discoidin domain-containing receptor 1): listed by NicheNet v1; predicted
Ddr2 (Discoidin domain-containing receptor 2): listed by NicheNet v1; predicted
Fgfr4 (Fibroblast growth factor receptor 4): listed by NicheNet v1; predicted
Grik1 (Glutamate receptor ionotropic, kainate 1): listed by NicheNet v1; predicted
Grik2 (Glutamate receptor ionotropic, kainate 2): listed by NicheNet v1; predicted
Grin1 (Glutamate receptor ionotropic, NMDA 1): listed by NicheNet v1; predicted
Grin2b (Glutamate receptor ionotropic, NMDA 2B): listed by NicheNet v1; predicted
Grin2d (Glutamate receptor ionotropic, NMDA 2D): listed by NicheNet v1; predicted
Klrg1 (Killer cell lectin-like receptor subfamily G member 1): listed by ConnectomeDB2025; PMID 16461340, 19855082
Lrp5 (Low-density lipoprotein receptor-related protein 5): listed by NicheNet v1; predicted
Lrp6 (Low-density lipoprotein receptor-related protein 6): listed by NicheNet v1; predicted
Neo1 (Neogenin): listed by NicheNet v1; predicted
Ntrk1 (High affinity nerve growth factor receptor): listed by NicheNet v1; predicted
Ptpn6 (Tyrosine-protein phosphatase non-receptor type 6): listed by NicheNet v1; predicted
Ptprb (Receptor-type tyrosine-protein phosphatase beta): listed by NicheNet v1; predicted
Ptprc (Receptor-type tyrosine-protein phosphatase C): listed by NicheNet v1; predicted
Ptprg (Receptor-type tyrosine-protein phosphatase gamma): listed by NicheNet v1; predicted
Ptprk (Receptor-type tyrosine-protein phosphatase kappa): listed by NicheNet v1; predicted
Ptprm (Receptor-type tyrosine-protein phosphatase mu): listed by NicheNet v1; predicted
Ptpro (Receptor-type tyrosine-protein phosphatase O): listed by NicheNet v1; predicted
Ptprr (Receptor-type tyrosine-protein phosphatase R): listed by NicheNet v1; predicted
Ryk (Inactive tyrosine-protein kinase RYK): listed by NicheNet v1; predicted